MNXR166097: [acyl-carrier-protein] phosphodiesterase

Reaction: holo-[ACP] (MNXM1091285) + H2O (WATER) = apo-[ACP] (MNXM1091286) + (R)-4'-phosphopantetheine (MNXM373)
Not balanced or not checked.
EC numbers: 3.1.4.14 ([acyl-carrier-protein] phosphodiesterase)

The same reaction in each source database:
- Rhea 20537: holo-[ACP] + H2O = apo-[ACP] + (R)-4'-phosphopantetheine + H(+)
